Scel (MGI:MGI:1891228)
Organism: Mus musculus
Type: Gene Ontology causal activity model

Other statements:
- Scel (located in cytoplasm) [PMID 11112355]